Organism: Mus musculus

Receptors in cell-cell communication lists:
- Lamp1 (Lysosome-associated membrane glycoprotein 1): listed by Baccin 2020, Cain 2020, CellTalkDB, LIANA mouse consensus; GrowthFactor; secreted ligand; curators' verdict: not expressed; PMID 17708745, 17187173
- Cd63 (CD63 antigen): listed by CellTalkDB, ConnectomeDB2025, LIANA mouse consensus; inferred from the human pair; PMID 17708745
- Lamp2 (Lysosome-associated membrane glycoprotein 2): listed by LIANA mouse consensus

Ligand: Amelx
Protein name: Amelogenin, X isoform